MITSUDA_35S-NST1_UP
Arabidopsis thaliana, PlantGSEA

Up-regulated genes in 35S:NST1 plants and overlapped with gene groups listed in Table 1 (Table S2 PubmedID:16214898)

In plants, secondary wall thickenings play important roles in various biological processes, although the factors regulating these processes remain to be characterized. We show that expression of chimeric repressors derived from NAC SECONDARY WALL THICKENING PROMOTING FACTOR1 (NST1) and NST2 in Arabidopsis thaliana resulted in an anther dehiscence defect due to loss of secondary wall thickening in anther endothecium. Plants with double, but not single, T-DNA¨Ctagged lines for NST1 and NST2 had the same anther-indehiscent phenotype as transgenic plants that expressed the individual chimeric repressors, indicating that NST1 and NST2 are redundant in regulating secondary wall thickening in anther walls. The activity of the NST2 promoter was particularly strong in anther tissue, while that of the NST1 promoter was detected in various tissues in which lignified secondary walls develop. Ectopic expression of NST1 or NST2 induced ectopic thickening of secondary walls in various aboveground tissues. Epidermal cells with ectopic thickening of secondary walls had structural features similar to those of tracheary elements. However, among genes involved in the differentiation of tracheary elements, only those related to secondary wall synthesis were clearly upregulated. None of the genes involved in programmed cell death were similarly affected. Our results suggest NAC transcription factors as possible regulators of secondary wall thickening in various tissues.

Authors: Liming Lai and Xijin Ge
Collection: Literature

Genes (200):
4CL2, 4CL5, AAE3, AGP5, APR1, AT1G03920, AT1G05710, AT1G08340, AT1G09500, AT1G19660, AT1G21140, AT1G43910, AT1G49470, AT1G52200, AT1G52560, AT1G58420, AT1G67360, AT1G68850, AT1G72900, AT1G75280, AT2G03200, AT2G04850, AT2G24550, AT2G27080, AT2G27500,
AT2G28400, AT2G37130, AT2G38870, AT2G39210, AT2G43620, AT2G44500, AT2G45220, AT3G05640, AT3G07340, AT3G07700, AT3G19010, AT3G28270, AT4G01700, AT4G10390, AT4G16260, AT4G17840, AT4G20860, AT4G21620, AT4G24380, AT4G26220, AT4G33420, AT4G35110, AT4G36430, AT4G37520, AT4G37530,
AT4G39670, AT5G06930, AT5G17000, AT5G18470, AT5G25930, AT5G35735, AT5G37540, AT5G38900, AT5G39580, AT5G39670, AT5G44390, AT5G44580, AT5G48560, AT5G51190, AT5G52390, AT5G52760, AT5G53030, AT5G58570, AT5G61370, AT5G64120, ATBFRUCT1, ATL6, BAM5, BCB, BCS1,
BG3, BGAL17, BGAL4, BGL2, BGLU11, BGLU45, BGLU47, BIK1, BXL1, CAD1, CAD5, CCoAOMT1, CESA4, CHI, COR413IM1, CORI3, CRK7, CTL2, CYP71A12, CYP71B23, CYP94C1, DIN10, DOT1, DREB26, EDA39,
EDA5, emb2170, EP3, ERD14, ERD7, ERF-1, ERF2, ESE3, EXGT-A3, EXT4, FDH, FLA11, FMO GS-OX1, FRA8, GASA1, GAUT12, GH9B17, GLP10, GPX6, GRP-3, GTR2, GUS2, GUT2, GXMT1, HB-7,
HCHIB, IQD10, IRX1, IRX12, IRX15, IRX3, IRX6, JAZ5, KIN2, LAC11, LTI65, LTP3, LTP4, MAP70-5, MSS1, MT1C, MUM2, MYB46, MYB48, MYB52, MYBR1, NAC003, NAC042, NAC073, NAP,
NRAMP1, OMT1, OPCL1, OPR2, P5CS1, PAL4, PARVUS, PER64, PERK9, PGSIP1, PGSIP3, PLC1, PMEPCRF, PMSR2, PPDK, PRX52, PRXCB, RCI2A, RD19, RD20, RD22, RIC2, SAG21, SEN1, SOBIR1,
STZ, SWEET13, TAT3, TI1, TIP2;2, UMAMIT17, UMAMIT20, UMAMIT29, UXS3, UXS6, VSR7, WNK4, WR3, WRKY12, XGD1, XTH18, XTH20, XTH24, XTH25, XTH30, XTH33, XTR6, YSL1, ZF3, ZIP11
